Reaction catalysed:
- 5-dehydro-2-deoxy-D-gluconate + ATP = 6-phospho-5-dehydro-2-deoxy-D-gluconate + ADP + H(+)
Rhea reactions: 5-dehydro-2-deoxy-D-gluconate + ATP = 6-phospho-5-dehydro-2-deoxy-D-gluconate + ADP + H(+) (RHEA:13497)
Pathways recorded on its proteins:
- Polyol metabolism; myo-inositol degradation into acetyl-CoA; acetyl-CoA from myo-inositol (31)

Swiss-Prot proteins (31 in 30 organisms):
- Bacillus anthracis: iolC (Q81QB7)
- Bacillus anthracis (strain A0248): iolC (C3PAZ0)
- Bacillus anthracis (strain CDC 684 / NRRL 3495): iolC (C3LHY4)
- Bacillus cereus (strain 03BB102): iolC (C1EVJ1)
- Bacillus cereus (strain ZK / E33L): iolC1 (Q63B75), iolC2 (Q4V1F7)
- Bacillus licheniformis (strain ATCC 14580 / DSM 13 / JCM 2505 / CCUG 7422 / NBRC 12200 / NCIMB 9375 / NCTC 10341 / NRRL NRS-1264 / Gibson 46): iolC (Q65D02)
- Bacillus subtilis (strain 168): iolC (P42414)
- Bacillus thuringiensis (strain Al Hakam): iolC (A0REB4)
- Bacillus thuringiensis subsp. konkukian (strain 97-27): iolC (Q6HIK4)
- Bacillus velezensis (strain DSM 23117 / BGSC 10A6 / LMG 26770 / FZB42) (Bacillus amyloliquefaciens subsp. plantarum): iolC (A7ZAH9)
- Clostridium beijerinckii (strain ATCC 51743 / NCIMB 8052) (Clostridium acetobutylicum): iolC (A6M229)
- Clostridium botulinum (strain Alaska E43 / Type E3): iolC (B2V4J8)
- Clostridium botulinum (strain Eklund 17B / Type B): iolC (B2TJ78)
- Clostridium perfringens (strain 13 / Type A): iolC (Q8XP78)
- Clostridium perfringens (strain ATCC 13124 / DSM 756 / JCM 1290 / NCIMB 6125 / NCTC 8237 / Type A): iolC (Q0TUZ4)
- Clostridium tetani (strain Massachusetts / E88): iolC (Q898F0)
- Geobacillus kaustophilus (strain HTA426): iolC (Q5KYR3)
- Geobacillus thermodenitrificans (strain NG80-2): iolC (A4IPB3)
- Halalkalibacterium halodurans (strain ATCC BAA-125 / DSM 18197 / FERM 7344 / JCM 9153 / C-125) (Bacillus halodurans): iolC (Q9KAG8)
- Lacticaseibacillus casei (Lactobacillus casei): iolC (A5YBJ5)
- Listeria innocua serovar 6a (strain ATCC BAA-680 / CLIP 11262): iolC (Q92EQ5)
- Listeria monocytogenes serotype 4a (strain HCC23): iolC (B8DCT6)
- Listeria monocytogenes serotype 4b (strain CLIP80459): iolC (C1KZA1)
- Listeria monocytogenes serotype 4b (strain F2365): iolC (Q723S9)
- Listeria monocytogenes serovar 1/2a (strain ATCC BAA-679 / EGD-e): iolC (Q8Y9Y2)
- Mesomycoplasma hyopneumoniae (strain 232) (Mycoplasma hyopneumoniae): iolC (Q601P9)
- Mesomycoplasma hyopneumoniae (strain 7448) (Mycoplasma hyopneumoniae): iolC (Q4A8D9)
- Mesomycoplasma hyopneumoniae (strain J / ATCC 25934 / NCTC 10110) (Mycoplasma hyopneumoniae): iolC (Q4AAB0)
- Photobacterium profundum (strain SS9): iolC (Q6LK43)
- Shouchella clausii (strain KSM-K16) (Alkalihalobacillus clausii): iolC (Q5WKY9)

This is EC 2.7.1.92, 5-dehydro-2-deoxygluconokinase.
Other names: 5-keto-2-deoxygluconokinase
Class: Transferases (EC 2.-.-.-) > Transferring phosphorus-containing groups (EC 2.7.-.-) > Phosphotransferases with an alcohol group as acceptor (EC 2.7.1.-)
